RBMX mutation
KEGG variant 27316v1, Homo sapiens
Type: Loss of function
Gene: RBMX  RNA binding motif protein X-linked

## Variations
- mutations; OmimVar: 300199

## Networks
- Spliceosome (nt06547)

## Diseases
- X-linked syndromic intellectual developmental disorder (H00658)

## References
- Shashi V et al. The RBMX gene as a candidate for the Shashi X-linked intellectual disability syndrome. Clin Genet 88:386-90 (2015) doi:10.1111/cge.12511
- Johansson J et al. Gustavson syndrome is caused by an in-frame deletion in RBMX associated with potentially disturbed SH3 domain interactions. Eur J Hum Genet 32:333-341 (2024) doi:10.1038/s41431-023-01392-y
